MNXR194911: ferredoxin--NADP(+) reductase

Reaction: Enzyme-NADP+ complex (MNXM1100139) = PfFNR (MNXM1137278) + NADP(+) (MNXM5)
Not balanced or not checked.
EC numbers: 1.18.1.2 (ferredoxin--NADP(+) reductase)

The same reaction in each source database:
- SABIO-RK 15472: NADP+ + PfFNR = Enzyme-NADP+ complex
